Organism: Polynucleobacter asymbioticus (strain DSM 18221 / CIP 109841 / QLW-P1DMWA-1) (Polynucleobacter necessarius subsp. asymbioticus)

Sub-pathway: chorismate from D-erythrose 4-phosphate and phosphoenolpyruvate
Step 3 of 7: 3-dehydroquinate dehydratase, gene aroQ (Pnuc_0211), UniProt A4SVB8, EC 4.2.1.10
  3-dehydroquinate = 3-dehydroshikimate + H2O [RHEA:21096]
  Function: Catalyzes a trans-dehydration via an enolate intermediate.
  Evidence for the pathway: by sequence model
Step 7 of 7: Chorismate synthase, gene aroC (Pnuc_0977), UniProt A4SXH9, EC 4.2.3.5
  5-O-(1-carboxyvinyl)-3-phosphoshikimate = chorismate + phosphate [RHEA:21020]
  Cofactors: FMNH2
  Function: Catalyzes the anti-1,4-elimination of the C-3 phosphate and the C-6 proR hydrogen from 5-enolpyruvylshikimate-3-phosphate (EPSP) to yield chorismate, which is the branch point compound that serves as the starting substrate for the three terminal pathways of aromatic amino acid biosynthesis. This reaction introduces a second double bond into the aromatic ring system.
  Evidence for the pathway: by sequence model

Pathway: chorismate biosynthesis (metabolic intermediate biosynthesis) in Polynucleobacter asymbioticus (strain DSM 18221 / CIP 109841 / QLW-P1DMWA-1) (Polynucleobacter necessarius subsp. asymbioticus).
